Operon: ilvIH
Species: Escherichia coli K-12 MG1655
Database: RegulonDB 14.5
Location: 85630-87848, forward strand
Promoter sequences: the transcription start is the capital letter

Genes in order:
1. ilvI (b0077): acetolactate synthase / acetohydroxybutanoate synthase, catalytic subunit
2. ilvH (b0078): acetolactate synthase / acetohydroxybutanoate synthase, regulatory subunit

Transcription units:
- ilvI, ilvH, from promoter ilvIp3 (sigma70), start -177 from ilvI, sequence tgggctctctattttaggattaattaaaaaaatagagaaattgctgtaagttgtgggattCagccgatttattatcaattt. Strong evidence, PMID 3881131, 6308579, 9278503.
- ilvI, ilvH, from promoter ilvIp4 (sigma70), start -210 from ilvI, sequence ttttattgaatgtagaattttattctgaatgtgtgggctctctattttaggattaattaaAaaaatagagaaattgctgta. Strong evidence, PMID 3881131, 6308579, 9278503.
- ilvI, ilvH, from promoter ilvIp2, start -90 from ilvI, sequence ctgtaatggaggattttatcgtttcttttcacctttcctcctgtttattcttattaccccGtgtttatgtctctggctgcc; repressed by Lrp, ppGpp. Strong evidence, PMID 3881131, 6308579, 9278503, 34228496.
- ilvI, ilvH, from promoter ilvIHp1 (sigma70), start -30 from ilvI, sequence gtgtttatgtctctggctgccaattgcttaagcaagatcggacggttaatgtgttttacaCattttttccgtcaaacagtg; activated by Lrp; repressed by H-NS. Strong evidence, PMID 12218014, 6308579, 8429549, 9278503, 8152423, 34228496.
